MNXR206927: reaction in the MetaNetX namespace

Reaction: sulfasalazine + H(+) + 2 NADPH = 5-amino-2-hydroxybenzoate + 2 NADP(+) + sulfapyridine
Mass and charge balanced.
Compounds:
- sulfasalazine (MNXM1108496; chebi:9334), C18H14N4O5S, charge 0, SMILES O=C(O)C1=C(O)C=CC(/N=N/C2=CC=C(S(=O)(=O)NC3=CC=CC=N3)C=C2)=C1
- H(+) (MNXM1; mnx:PROTON), H, charge 1, SMILES [H+]
- NADPH (MNXM738702; chebi:57783), C21H26N7O17P3, charge -4, SMILES NC(=O)C1=CN([C@@H]2O[C@H](COP(=O)([O-])OP(=O)([O-])OC[C@H]3O[C@@H](N4C=NC5=C4N=CN=C5N)[C@H](OP(=O)([O-])[O-])[C@@H]3O)[C@@H](O)[C@H]2O)C=CC1
- 5-amino-2-hydroxybenzoate (MNXM19283; chebi:20551), C7H6NO3, charge -1, SMILES NC1=CC=C(O)C(C(=O)[O-])=C1
- NADP(+) (MNXM5; chebi:58349), C21H25N7O17P3, charge -3, SMILES NC(=O)C1=CC=C[N+]([C@@H]2O[C@H](COP(=O)([O-])OP(=O)([O-])OC[C@H]3O[C@@H](N4C=NC5=C4N=CN=C5N)[C@H](OP(=O)([O-])[O-])[C@@H]3O)[C@@H](O)[C@H]2O)=C1
- sulfapyridine (MNXM82991; chebi:132842), C11H11N3O2S, charge 0, SMILES NC1=CC=C(S(=O)(=O)NC2=NC=CC=C2)C=C1

The same reaction in each source database:
- VMH SSZ_AR_NADP: 2 Nicotinamide adenine dinucleotide phosphate - reduced + 3 h + Sulfasalazine => 2 Nicotinamide adenine dinucleotide phosphate + 5-Aminosalicylic Acid (Mesalamine) + Sulfapyridine
